Bromoxynil (an/aerobic) degradation pathway (EAWAG Biocatalysis/Biodegradation Database)

Bromoxynil (3,5-dibromo-4-hydroxybenzonitrile) is a herbicide used for post-emergent control of annual broadleaf weeds by inhibiting photosynthesis in the target plants. It has been used to control weeds in cereal, corn, sorghum, onions, flax, mint, turf, and on non-cropland. Anomalies in rat fetuses exposed to bromoxynil suggest that it is a teratogen. Workers chronically exposed to bromoxynil over a year long span showed symptoms of weight loss, fever, vomiting, headache, and urinary problems. Bromoxynil is a Restricted Use Pesticide (RUP), not registered for homeowner use. Bromoxynil has a low persistence in soil (EXTOXNET, June 1996, Bromoxynil Pesticide Information Profile).
Organisms known to start this pathway: Flavobacterium sp.; Klebsiella pneumoniae; Pseudomonas putida; Rhodococcus rhodochrous.

Reactions in order from the starting compound:
1. Bromoxynil (Oc1c(Br)cc(cc1Br)C#N) + 2NADPH + O2 + H+ => 2,6-Dibromohydroquinone (Oc1cc(Br)c(O)c(Br)c1) + 2NADP+ + HCN + H2O; catalysed by pentachlorophenol 4-monooxygenase (EC 1.14.13.50); rule bt0031: Benzonitrile derivative to Phenol derivative; reference: Topp E, Xun LY, Orser CS. Appl Environ Microbiol (1992) 58(2): 502-6.
2. Bromoxynil (Oc1c(Br)cc(cc1Br)C#N) + H2O => 3,5-Dibromo-4-hydroxybenzamide (NC(=O)c1cc(Br)c(O)c(Br)c1); catalysed by nitrile hydratase (EC 4.2.1.84); reference: Vokounova M, Vacek O, Kunc F. Folia Microbiol (Praha) (1992) 37(2): 122-7.
3. Bromoxynil (Oc1c(Br)cc(cc1Br)C#N) + 2H2O => 3,5-Dibromo-4-hydroxybenzoate (Oc1c(Br)cc(cc1Br)C([O-])=O) + NH4+; catalysed by bromoxynil-specific nitrilase (EC 3.5.5.6); rule bt0030: Nitrile to Carboxylate; reference: McBride KE, Kenny JW, Stalker DM. Appl Environ Microbiol (1986) 52(2): 325-30.
4. 2,6-Dibromohydroquinone (Oc1cc(Br)c(O)c(Br)c1) + O2 + H2O => 2-Bromomaleylacetate ([O-]C(=O)CC(=O)\C=C(\Br)C([O-])=O) + H+ + 2H+,Br-; catalysed by 2,6-dichloro-p-hydroquinone 1,2-dioxygenase (EC 1.13.11.-); via [(2E,4E)-1,5-Dibromo-3-hydroxy-muconic semialdehyde]; rule bt0069: 1,4-Dihydroxy-2-halobenzenoid to 2-Halomaleylacetate; reference: Xun L, Bohuslavek J, Cai M. Biochem Biophys Res Commun (1999) 266(2): 322-5.
5. 3,5-Dibromo-4-hydroxybenzamide (NC(=O)c1cc(Br)c(O)c(Br)c1) + H2O => 3,5-Dibromo-4-hydroxybenzoate (Oc1c(Br)cc(cc1Br)C([O-])=O) + NH4+; catalysed by bromoxynil-specific nitrilase (EC 3.5.5.6); rule bt0027: primary Amide to Carboxylate; reference: Vokounova M, Vacek O, Kunc F. Folia Microbiol (Praha) (1992) 37(2): 128-32.
6. 3,5-Dibromo-4-hydroxybenzoate (Oc1c(Br)cc(cc1Br)C([O-])=O) + H+ => 2,6-Dibromophenol (Oc1c(Br)cccc1Br) + CO2; catalysed by 3,5-dibromo-4-hydroxybenzoate decarboxylase (EC 4.1.1.-); rule bt0051: 2- or 3- substituted Carboxylate to RH + CO2; reference: Verhagen FJ, Swarts HJ, Wijnberg JB, Field JA. Appl Environ Microbiol (1998) 64(9): 3225-31.
7. 2-Bromomaleylacetate ([O-]C(=O)CC(=O)\C=C(\Br)C([O-])=O) + NADH => Maleylacetate ([O-]C(=O)CC(=O)\C=C/C([O-])=O) + Br- + NAD+; catalysed by maleylacetate reductase (EC 1.3.1.32); rule bt0029: organoHalide to RH; reference: Vollmer MD, Stadler-Fritzsche K, Schlomann M. Arch Microbiol (1993) 159(2): 182-8.
8. 2,6-Dibromophenol (Oc1c(Br)cccc1Br) + 1/2O2 => 2,6-Dibromohydroquinone (Oc1cc(Br)c(O)c(Br)c1); catalysed by chlorophenol 4-monooxygenase (EC 1.14.13.-); rule bt0064: 1-Hydroxy-4-unsubstituted benzenoid to 1,4-Dihydroxybenzenoid derivative; reference: Tomasi I, Artaud I, Bertheau Y, Mansuy D. J Bacteriol (1995) 177(2): 307-11.
9. Maleylacetate ([O-]C(=O)CC(=O)\C=C/C([O-])=O) + NAD(P)H + H+ => 3-Oxoadipate ([O-]C(=O)CCC(=O)CC([O-])=O) + NAD(P)+; catalysed by maleylacetate reductase (EC 1.3.1.32); rule bt0149: Maleylacetate derivative to 3-Oxoadipate derivative; reference: Kaschabek SR, Reineke W. J Bacteriol (1995) 177(2): 320-5.
Shares reactions with the pathways: 2,4,5-Trichlorophenoxyacetic Acid; 2,4-Dichlorophenoxyacetic Acid; Chlorobenzene; Nitrophenol Family (an/aerobic); Pentachlorophenol Family.

Text map:
          Bromoxynil                      Bromoxynil                      Bromoxynil
      Flavobacterium sp.             Klebsiella pneumoniae           Klebsiella pneumoniae
                                    Rhodococcus rhodochrous             subsp. ozaenae
              |                               |                               |
              |                               |                               |
              |                               | nitrile                       |
              |                               | hydratase                     |
              | pentachloro-                  |                               |
              | phenol                        |                               | bromoxynil
              | monooxygenase                 v                               | nitrolase
              |                 3,5-Dibromo-4-hydroxybenzamide                |
              |                               |                               |
              v                               |                               |
   2,6-Dibromohydroquinone<---+               |                               |
              |               |               | bromoxynil                    |
              |               |               | nitrolase                     |
              | 2,6-DiCH      |               |                               |
              | dioxygenase   |               |                               |
              |               |               |                               |
              v               |               v                               |
    [(2E,4E)-1,5-Dibromo-     | 3,5-Dibromo-4-hydroxybenzoate <---------------+
      3-hydroxy-muconic       |     methanogenic microbial
        semialdehyde]         |           consortium
              |               |               |
              | spontaneous   |               | 3,5-dibromo-
              | hydrolysis    |               | 4-hydroxybenzoate
              |               |               | decarboxylase
              v               |               v
    2-Bromomaleylacetate      |        2,6-Dibromophenol
              |               |               |
              |               |               | chlorophenol
              | maleylacetate |               | 4-monooxygenase
              | reductase     |               |
              |               +---------------+
              v
        Maleylacetate
              |
              |
              |
              v
            to the
      Pentachlorophenol
       Family Pathway